nuciferine
organism not stated, Comparative Toxicogenomics Database, MeSH C008692

Nuciferine results in increased activity of protein:
- DRD2, DRD4, DRD5, HTR1A, HTR6 (PMID 26963248)

Nuciferine results in decreased activity of protein:
- HTR2A, HTR2B, HTR2C, HTR7 (PMID 26963248)

Nuciferine results in decreased phosphorylation of protein:
- RELA (PMID 32781974)

Interactions in context:
- nuciferine inhibits the reaction [Dopamine results in increased activity of DRD2 protein] (PMID 26963248)

Effects on cell and tissue processes:
- nuciferine results in decreased cell growth, in Melanocytes, Cell Line, Tumor (PMID 32781974)
